Relations of Homo sapiens SPDYE8 in Comparative Toxicogenomics Database, through Pathway Commons

SPDYE8 is affected by Resveratrol [PMID 23557933]; all-trans-retinoic acid [PMID 23724009]; butan-1-ol [PMID 29432896]; butanal [PMID 26079696]; cadmium atom [PMID 24376830]; folic acid [PMID 21867686]; pentanal [PMID 26079696]; silicon dioxide [PMID 23806026].